Causal activity model. Organism: Saccharomyces cerevisiae S288C.

1. DNA topoisomerase type II (double strand cut, ATP-hydrolyzing) activity, enabled by TOP2 [direct assay: PMID 6088500, PMID 6323017]
   part of: telomere maintenance via recombination [PMID 25430478]

Gene products: TOP2

Model: enabled by TOP2 Scer